Organism: Homo sapiens
Source: PhosphoSitePlus regulatory sites

Modified sites with a known effect (3):
- S209 phosphorylation: LQKQPQPsPAEGRAV | function: methylation; enzymatic activity, induced | process: cell growth, induced; transcription, induced; translation, induced | note: induces Met-misacylation;  reduce intracellular ROS level | PMID 25097229
- S662 phosphorylation: NRAGMFVsKFFGGYV | function: molecular association, regulation; enzymatic activity, inhibited; protein conformation | process: translation, inhibited | protein binding: EEF1E1 (disrupted) | PMID 22106287
- S825 phosphorylation: GGGQAKTsPKPAVVE | function: methylation; enzymatic activity, induced | process: cell growth, induced; transcription, induced; translation, induced | note: induces Met-misacylation;  reduce intracellular ROS level | PMID 25097229

Protein: MARS1 (methionyl-tRNA synthetase 1)
Protein type: Aminoacyl-tRNA synthetase; EC 6.1.1.10; Ligase; Other Amino Acids Metabolism - selenoamino acid; Translation; Translation regulation
UniProt: P56192
